Organism: Escherichia coli K-12 MG1655
General function: translation
Specific function: One of the early assembly proteins, it binds 23S rRNA; is essential for growth. One of the proteins that surround the polypeptide exit tunnel on the outside of the subunit. Acts as the docking site for trigger factor (PubMed:12226666) for Ffh binding to the ribosome (SRP54, PubMed:12756233 and PubMed:12702815) and to nascent polypeptide chains (PubMed:12756233).

Gene Ontology:
Function: cytosolic large ribosomal subunit; nucleotide binding; rRNA binding; structural constituent of ribosome; translation

Protein: 50S ribosomal protein L23 (rplW, b3318, UniProt P0ADZ0)